# STK25
Type: protein
Organism: Homo sapiens
Identifier: O00506
Protein name: Serine/threonine-protein kinase 25

Targets:
- STK25 up-regulates CCM2 by phosphorylation at Ser384. PMID 22782892
- STK25 up-regulates the activity of LAT by phosphorylation. PMID 30948712
- STK25 up-regulates the activity of YAP1 by phosphorylation. PMID 30948712
- STK25 down-regulates the activity of SAV1 by phosphorylation at Thr26. PMID 32292165
- STK25 acts, with unknown effect, on PDCD10 by phosphorylation at Thr43, Ser39. PMID 19370760